Organism: Homo sapiens
Type: enzyme
EC: 2.4.1.132, 2.4.1.257
Location: Membrane; Single-pass membrane protein (Potential)
General function: Involved in biosynthetic process
Specific function: Mannosylates Man(2)GlcNAc(2)-dolichol diphosphate and Man(1)GlcNAc(2)-dolichol diphosphate to form Man(3)GlcNAc(2)-dolichol diphosphate.
Domains: Glycos_transf_1 (PF00534)

Reactions
Guanosine diphosphate mannose + D-Man-beta-(1->4)-D-GlcNAc-beta-(1->4)-D-GlcNAc-diphosphodolichol = Guanosine diphosphate + D-Man-alpha-(1->3)-D-Man-beta-(1->4)-D-GlcNAc-beta-(1->4)-GlcNAc-diphosphodolichol (experimental data)
Guanosine diphosphate mannose + D-Man-alpha-(1->3)-D-Man-beta-(1->4)-D-GlcNAc-beta-(1->4)-D-GlcNAc-diphosphodolichol = Guanosine diphosphate + D-Man-alpha-(1->3)-(D-Man-alpha-(1->6))-D-Man-beta-(1->4)-D-GlcNAc-beta-(1->4)-D-GlcNAc-diphosphodolichol (experimental data)
GDP-D-mannose+ = GDP+ (experimental data; R05973)
GDP-D-mannose+ = GDP+ (experimental data; R06238)

Associated metabolites
Dolichol-20; Guanosine diphosphate mannose; Guanosine diphosphate

Pathways
N-Glycan biosynthesis (map00510); protein glycosylation

Gene Ontology
Biological process: dolichol-linked oligosaccharide biosynthetic process; post-translational protein modification; protein N-linked glycosylation via asparagine; protein glycosylation in endoplasmic reticulum; response to calcium ion
Cellular component: integral to membrane; endoplasmic reticulum membrane; nucleus; perinuclear region of cytoplasm
Molecular function: protein anchor; GDP-Man:Man1GlcNAc2-PP-Dol alpha-1,3-mannosyltransferase activity; calcium-dependent protein binding; alpha-1,3-mannosyltransferase activity
Process: metabolic process; biosynthetic process

References
PMID 14702039, PMID 15489334, PMID 15164053, PMID 12975309, PMID 12684507

Protein: Alpha-1,3/1,6-mannosyltransferase ALG2 (gene ALG2, UniProt Q9H553, HMDBP00383, locus 9q22.33); also called Asparagine-linked glycosylation protein 2 homolog, GDP-Man:Man(1)GlcNAc(2)-PP-dolichol mannosyltransferase, GDP-Man:Man(1)GlcNAc(2)-PP-Dol alpha-1,3-mannosyltransferase, GDP-Man:Man(2)GlcNAc(2)-PP-Dol alpha-1,6-mannosyltransferase